Organisms with evidence: Scutellaria baicalensis
Source: MetaCyc

Reactions in order:
1. baicalin + H2O => baicalein + D-glucopyranuronate (EC 3.2.1.167)
   enzyme: baicalin-β-D-glucuronidase [Scutellaria baicalensis], encoded by SGUS (Q9LRC8)
   enzyme: baicalin β-D-glucuronidase, gene not recorded; inhibited by Fe3+
2. baicalein + hydrogen peroxide => 6,7-dehydrobaicalein + 2 H2O (EC 1.11.1.7)
   enzyme: baicalein peroxidase 1 [Scutellaria baicalensis], encoded by peroxidase 1 (Q9SSZ9)
   enzyme: baicalein peroxidase 2 [Scutellaria baicalensis], encoded by peroxidase 2 (Q9SSZ8)
   enzyme: baicalein peroxidase 3 [Scutellaria baicalensis], encoded by peroxidase 3 (Q9SSZ7)

Genes (4): SGUS, peroxidase 1, peroxidase 2, peroxidase 3

Pathway name: baicalein degradation (hydrogen peroxide detoxification)

Identifier: PWY-7214
Pathway class: Phenylpropanoid Derivative Degradation; Reactive Oxygen Species Degradation
Linked pathways: baicalin -> baicalein metabolism
Expected taxonomic range: Viridiplantae
Expected taxonomic range: Viridiplantae
